# phosphoglycerol geranylgeranyltransferase
EC 2.5.1.41
Class: Transferases > Transferring alkyl or aryl groups, other than methyl groups > Transferring alkyl or aryl groups, other than methyl groups (only sub-subclass identified to date)
Systematic name: geranylgeranyl-diphosphate:sn-glycerol-1-phosphate geranylgeranyltransferase
Also called: glycerol phosphate geranylgeranyltransferase; geranylgeranyl-transferase (ambiguous); prenyltransferase (ambiguous); (S)-3-O-geranylgeranylglyceryl phosphate synthase; (S)-geranylgeranylglyceryl phosphate synthase; GGGP synthase; (S)-GGGP synthase; GGGPS; geranylgeranyl diphosphate:sn-glyceryl phosphate geranylgeranyltransferase; geranylgeranyl diphosphate:sn-glycerol-1-phosphate geranylgeranyltransferase

[Reaction]
* geranylgeranyl diphosphate + sn-glycerol 1-phosphate = diphosphate + 3-(O-geranylgeranyl)-sn-glycerol 1-phosphate

[Reactions in KEGG]
* Geranylgeranyl diphosphate + sn-Glycerol 1-phosphate <=> Diphosphate + 3-(O-Geranylgeranyl)-sn-glycerol 1-phosphate (R04158)

[Substrates]
* geranylgeranyl diphosphate; sn-glycerol 1-phosphate

[Products]
* diphosphate; 3-(O-geranylgeranyl)-sn-glycerol 1-phosphate

[Pathways]
* Glycerophospholipid metabolism (map00564)
* Biosynthesis of secondary metabolites (map01110)

[Comment]
* This cytosolic enzyme catalyses the first pathway-specific step in the biosynthesis of the core membrane diether lipids in archaebacteria [2]. Requires Mg2+ for maximal activity [2]. It catalyses the alkylation of the primary hydroxy group in sn-glycerol 1-phosphate by geranylgeranyl diphosphate (GGPP) in a prenyltransfer reaction where a hydroxy group is the nucleophile in the acceptor substrate [2]. The other enzymes involved in the biosynthesis of polar lipids in Archaea are EC 1.1.1.261 (sn-glycerol-1-phosphate dehydrogenase), EC 2.5.1.42 (geranylgeranylglycerol-phosphate geranylgeranyltransferase) and EC 2.7.7.67 (CDP-archaeol synthase), which lead to the formation of CDP-unsaturated archaeol. The final step in the pathway involves the addition of L-serine, with concomitant removal of CMP, leading to the production of unsaturated archaetidylserine [5].

[Orthologs]
* phosphoglycerol geranylgeranyltransferase (K17104)

[History]
* EC 2.5.1.41 created 1992, modified 2009

[References]
* Zhang D-L et al. Biosynthesis of archaebacterial membranes. Formation of isoprene ethers by a prenyl transfer reaction. J Am Chem Soc 112:1264-1265 (1990)
* Chen A et al. (S)-geranylgeranylglyceryl phosphate synthase. Purification and characterization of the first pathway-specific enzyme in archaebacterial membrane lipid biosynthesis. J Biol Chem 268:21701-5 (1993) PMID:8408023
* Nemoto N et al. Purification and characterization of geranylgeranylglyceryl phosphate synthase from a thermoacidophilic archaeon, Thermoplasma acidophilum. J Biochem 133:651-7 (2003) PMID:12801917
* Payandeh J et al. The crystal structure of (S)-3-O-geranylgeranylglyceryl phosphate synthase reveals an ancient fold for an ancient enzyme. J Biol Chem 281:6070-8 (2006) PMID:16377641
* Morii H et al. CTP:2,3-di-O-geranylgeranyl-sn-glycero-1-phosphate cytidyltransferase in the methanogenic archaeon Methanothermobacter thermoautotrophicus. J Biol Chem 275:36568-74 (2000) PMID:10960477
